MNXR142283: R08006

Reaction: 2',4,4',6'-tetrahydroxychalcone 4'-O-beta-D-glucoside = 2',4,4',6'-tetrahydroxychalcone
Not balanced or not checked.

The same reaction in each source database:
- ModelSEED rxn07796 (R08006): Isosalipurpol = THC 4'-glucoside
